carboxyspermidine:NADP+ oxidoreductase
KEGG reaction R09079

[Equation]
Putrescine + L-Aspartate 4-semialdehyde + NADPH + H+ <=> Carboxyspermidine + H2O + NADP+

[Compounds]
- H2O (C00001, H2O)
- NADPH (C00005, C21H30N7O17P3)
- NADP+ (C00006, C21H29N7O17P3)
- H+ (C00080, H)
- Putrescine (C00134, C4H12N2)
- L-Aspartate 4-semialdehyde (C00441, C4H7NO3)
- Carboxyspermidine (C18172, C8H19N3O2)

[Substrate-product pairs]
- NADPH / NADP+ (RC00001)
- Putrescine / Carboxyspermidine (RC00053)
- L-Aspartate 4-semialdehyde / Carboxyspermidine (RC00225)

[Pathways]
- Arginine and proline metabolism (map00330)
- Metabolic pathways (map01100)

[Enzymes]
- carboxynorspermidine synthase (EC 1.5.1.43)

[Orthologs]
- carboxynorspermidine synthase (cansdh, K13746)

[Cross-references]
- RHEA: 34114
